A pathway in Homo sapiens.

Interactions (the order is not curated; it follows the arrows of the diagram):
1. NGFRAP1 (BEX3) is linked to TRAF1
2. SQSTM1 is linked to NFKB1
3. NFKB1 -> TNFRSF10B
4. NFKB1 -> TRAF1
5. NFKB1 -> SOCS3
6. NFKB1 is linked to BCL3
7. NFKB1 is linked to HDAC1
8. NFKB1 -> PTK2
9. SOCS3 -> IL7R
10. SOCS3 is linked to RNF7
11. SOCS3 is linked to PTK2B
12. IL7R -> PTK2B
13. PTK2B -> PTK2
14. PTK2B -> VAV3
15. PTK2B is linked to ERBB3
16. PTK2 -> HDAC1
17. PTK2 is linked to AKT1
18. PTK2 is linked to CASP7
19. PTK2 -> MAPK1
20. HDAC1 is linked to SMAD7
21. SMAD7 is linked to AXIN1
22. AXIN1 is linked to PPP2GB
23. PPP2GB -> RPS6KB1
24. PPP2GB -> MAPK1
25. MAPK1 -> ETS1
26. MAPK1 -> RPS6KB1
27. MAPK1 -> JUND
28. MAPK1 is linked to CSDA (YBX3)
29. MAPK1 -> CARD14
30. MAPK1 -> IER3
31. ETS1 -> TNF
32. ETS1 is linked to JUND
33. JUND -> VIM
34. JUND -> GCLC
35. JUND -> NQO1
36. VIM is linked to PKN1
37. VIM is linked to SERBP1
38. AKT1 -> NFKB1
39. AKT1 is linked to CDKN1B
40. AKT1 is linked to ETS1
41. AKT1 -> RPS6KB1
42. CASP7 -> VIM
43. ERBB3 -> AKT1
44. ERBB3 is linked to PTK2
45. ERBB3 -> VAV3
46. ERBB3 -> ABL1
47. ABL1 is linked to PAK2
48. ABL1 is linked to THBS1
49. ABL1 is linked to APP
50. PAK2 -> MAPK1
51. PAK2 -> VIM
52. APP is linked to APOE
53. APP is linked to TNFRSF21
54. RNF7 is linked to CUL1
55. RNF7 is linked to CASP7
56. CUL1 is linked to AXIN1
57. CUL1 -> CDKN1B
58. BCL3 is linked to HDAC1
59. ANXA5 is linked to HSPD1
60. ANXA5 is linked to HDAC1
61. HSPD1 is linked to CTNNA1
62. HSPD1 is linked to HDAC1
63. HELLS is linked to HDAC1
64. CUL5 is linked to SOCS3
65. CUL5 is linked to RNF7
66. HSPB1 is linked to AKT1
67. CDKN1A is linked to NFKB1
68. CDKN1A is linked to CUL1
69. CDKN1A is linked to AKT1
70. RIPK2 is linked to AKT1
71. NET1 -> SOCS3
72. NET1 -> AKT1
73. NRG1 -> ERBB3
74. NRG1 -> MAPK1
75. HSPA5 is linked to CASP7
76. HSPA5 is linked to ERN1
77. F2R -> TNF
78. BIRC5 -> CASP7

Genes and proteins (53): TNFRSF10B, NET1, APOE, ERBB3, SERBP1, TNF, SQSTM1, CUL5, RIPK2, CUL1, CDKN1A, AKT1, HSPB1, CTNNA1, HSPD1, HELLS, ANXA5, HDAC1, NFKB1, BCL3, TRAF1, BEX3, RNF7, PTK2, ETS1, MAPK1, CDKN1B, RPS6KB1, AXIN1, SMAD7, VIM, PKN1, IER3, YBX3, CARD14, NQO1, GCLC, JUND, F2R, BIRC5, THBS1, TNFRSF21, APP, CASP7, NRG1, ABL1, PAK2, SOCS3, IL7R, PTK2B, VAV3, ERN1, HSPA5

Pathway name: Apoptosis-related network due to altered Notch3 in ovarian cancer
Homo sapiens pathway, WikiPathways WP2864
Classified as: reproductive organ cancer; apoptotic cell death pathway; cancer pathway

Results of pathway analysis of apoptosis-related genes in OVCAR3 cells treated with Notch3 siRNA or control siRNA.

Proteins on this pathway have targeted assays available via the CPTAC Assay Portal.

References:
- Hu W et al. (2014) Notch3 pathway alterations in ovarian cancer. Cancer Res. PMID 24743243